microRNA: hsa-miR-621
Species: Homo sapiens
Database: miRTarBase
Content: experimentally tested microRNA to target interactions; genes are those of the organism named

Repressed targets with strong evidence (1):
- AURKA (aurora kinase A): Luciferase reporter assay, qRT-PCR (site CAAAACAAAGAAUCAGCUAGCAA); PMID 33629578

Weak evidence from HITS-CLIP, PMID 19536157 (2):
- COX6B1 (cytochrome c oxidase subunit 6B1)
- STRN (striatin)

Weak evidence from HITS-CLIP, PMID 23313552 (1):
- CTPS1 (CTP synthase 1)

Weak evidence from HITS-CLIP, PMID 23824327 (4):
ALDH1A2, TOGARAM2, CEP72, MYOZ2

Weak evidence from HITS-CLIP, PMID 28735896 (1):
PATZ1

Weak evidence from PAR-CLIP, PMID 20371350 (1):
- TRMT9B (tRNA methyltransferase 9B (putative))

Weak evidence from PAR-CLIP, PMID 21572407 (9):
- MARVELD2 (MARVEL domain containing 2)
- SLC25A46 (solute carrier family 25 member 46)
- RORA (RAR related orphan receptor A)
- FOXO3 (forkhead box O3)
- KLHL15 (kelch like family member 15)
- DAD1 (defender against cell death 1)
- MAF (MAF bZIP transcription factor)
- MIER3 (MIER family member 3)
- ZNF704 (zinc finger protein 704)

Weak evidence from PAR-CLIP, PMID 22100165 (3):
- OIP5 (Opa interacting protein 5)
- PABPC1L2A (poly(A) binding protein cytoplasmic 1 like 2A)
- PABPC1L2B (poly(A) binding protein cytoplasmic 1 like 2B)

Weak evidence from PAR-CLIP, PMID 23446348 (4):
ACTG1, CNOT6, GRPEL2, PAWR

Weak evidence from PAR-CLIP, PMID 23592263 (2):
ACTR3B, PPP1R15B

Weak evidence from PAR-CLIP, PMID 26701625 (3):
- AMMECR1L (AMMECR1 like)
- C22orf39 (chromosome 22 open reading frame 39)
- CCDC127 (coiled-coil domain containing 127)

Weak evidence from PAR-CLIP, PMID 27292025 (2):
CDK6, CYRIA
